Causal activity model. Organism: Homo sapiens.

1. protein binding, enabled by CD5L [physical interaction: PMID 25284781]

2. protein binding, enabled by CD55 [physical interaction: PMID 25284781]

3. protein binding, enabled by CFH [physical interaction: PMID 25284781]

4. protein binding, enabled by CR1L [physical interaction: PMID 25284781]

5. protein binding, enabled by CD59 [physical interaction: PMID 25284781]

Gene products: CD55, CD59, CD5L, CFH, CR1L

Model: PMID:25284781LN